Curated chemical-gene interactions, Comparative Toxicogenomics Database
Organism: Salmo salar

Effects on cell and tissue processes:
- [Dichlorodiphenyl Dichloroethylene affects regulation of cellular amino acid metabolic process] which results in decreased abundance of the compound, in Hepatocytes, Cells, Cultured (PMID 29148584)

Compound: Cystathionine (MeSH D003540)
